baxb (ZFIN:ZDB-GENE-050227-21)
GO-CAM causal activity model. Organism: Danio rerio.

Annotated activities:
- baxb acts causally upstream of or within positive regulation of endopeptidase activity [genetic interaction: PMID 16888646]
- baxb acts causally upstream of or within not positive regulation of endopeptidase activity [mutant phenotype: PMID 16888646]
- baxb acts causally upstream of or within positive regulation of apoptotic process [direct assay: PMID 16888646]